A KEGG ortholog group

[Reactions catalysed]
  Cysteamine + Oxygen <=> Hypotaurine (R02467)

[Pathways]
  Taurine and hypotaurine metabolism (map00430)
  Metabolic pathways (map01100)

[Functional classification]
  Enzymes > 1. Oxidoreductases > 1.13  Acting on single donors with incorporation of molecular oxygen (oxygenases) > 1.13.11  With incorporation of two atoms of oxygen > 1.13.11.19  this ortholog

This ortholog is cysteamine dioxygenase.
KEGG ortholog K10712
Symbol: ADO
EC: 1.13.11.19

[Genes in model organisms]
  Homo sapiens (human): ADO
  Mus musculus (house mouse): Ado
  Drosophila melanogaster (fruit fly): CG7550
  Rattus norvegicus (rat): Ado
  Danio rerio (zebrafish): adob, adoa

[Cross-references]
  GO: 0047800

[References]
  Dominy JE Jr et al. Discovery and characterization of a second mammalian thiol dioxygenase, cysteamine dioxygenase. J Biol Chem 282:25189-98 (2007) doi:10.1074/jbc.M703089200
